UREA transport in Acinetobacter baumannii AYE
Subsystem of Curated model of A. baumannii AYE (BioModels MODEL2406250007), a genome-scale metabolic model of Acinetobacter baumannii AYE. It holds 1 reaction.

- Urea CH4N2O [extracellular space] → Urea CH4N2O [cytosol]. Urea transport via facilitate diffusion, no gene assigned. Rhea 32802, 32799; MetaNetX MNXR105156.